EC 3.4.24.22: stromelysin 2

Other names: matrix metalloproteinase 10; transin 2
Class: Hydrolases (EC 3.-.-.-) > Acting on peptide bonds (peptidases) (EC 3.4.-.-) > Metalloendopeptidases (EC 3.4.24.-)
Reaction catalysed:
- Similar to stromelysin 1, but action on collagen types III, IV and V is weak
Comments:
- Digests gelatin types I, III, IV, V, fibronectin and proteoglycan.
- Belongs to peptidase family M10B.
Cofactors recorded on its proteins: Zn(2+) (3), Ca(2+) (3)

Swiss-Prot proteins (3 in 3 organisms):
- Homo sapiens (Human): MMP10 (P09238)
- Mus musculus (Mouse): Mmp10 (O55123)
- Rattus norvegicus (Rat): Mmp10 (P07152)
